Organism: Homo sapiens

Regulation collected from pathway and interaction resources:
- HNF4A (Hepatocyte nuclear factor 4-alpha) induces transcription of [this gene product] [TransmiR; PMID 23775631]

Target: hsa-miR-376b-3p
Identifier: MIMAT0002172